# NCOA2-RARA complex

Organism: Homo sapiens
Source: CORUM
Cell line: HeLa cells
Purification: anti tag coimmunoprecipitation; far western blotting; nuclear translocation assay
Reference: PMID 8670870

Retinoids bind to six distinct nuclear receptors in mammals, altering the transcriptional activity of these transcription factors from repressors to activators of gene expression. The retinoic acid receptors (RARs) mediate both the organismal and cellular effects of intracellular retinoic acids. NCOA2 is a coactivator of the steroid binding domain (AF-2).

Subunits (2):
- NCOA2 (nuclear receptor coactivator 2): Nuclear receptor coactivator 2
- RARA (retinoic acid receptor alpha): Retinoic acid receptor alpha

Synonyms: NCOA2-NR1B1 complex
Functions: nucleus; regulation of DNA-templated transcription; hormone-mediated signaling pathway; cellular response to retinoic acid
Drugs: Using Far-Western blot experiments, it was shown that tretinoin (all-trans retinoic acid; atRA) activates formation of the NCOA2-RARA complex (PMID: 8670870).
